MNXR173539: alpha-cryptoxanthin,NADH:oxygen 3-oxidoreductase

Reaction: NADH + H(+) + alpha-cryptoxanthin + O2 = lutein + NAD(+) + H2O
Mass and charge balanced.
Compounds:
- NADH (MNXM10; chebi:57945), C21H27N7O14P2, charge -2, SMILES NC(=O)C1=CN([C@@H]2O[C@H](COP(=O)([O-])OP(=O)([O-])OC[C@H]3O[C@@H](N4C=NC5=C4N=CN=C5N)[C@H](O)[C@@H]3O)[C@@H](O)[C@H]2O)C=CC1
- H(+) (MNXM1; mnx:PROTON), H, charge 1, SMILES [H+]
- alpha-cryptoxanthin (MNXM735277; metacycM:CPD-7421), C40H56O, charge 0, SMILES CC1=C[C@@H](O)CC(C)(C)C1/C=C/C(C)=C/C=C/C(C)=C/C=C/C=C(C)/C=C/C=C(C)/C=C/C1=C(C)CCCC1(C)C
- O2 (MNXM735438; chebi:15379), O2, charge 0, SMILES O=O
- lutein (MNXM1371524; chebi:28838), C40H56O2, charge 0, SMILES CC1=C[C@H](O)CC(C)(C)[C@H]1/C=C/C(C)=C/C=C/C(C)=C/C=C/C=C(C)/C=C/C=C(C)/C=C/C1=C(C)C[C@@H](O)CC1(C)C
- NAD(+) (MNXM8; chebi:57540), C21H26N7O14P2, charge -1, SMILES NC(=O)C1=CC=C[N+]([C@@H]2O[C@H](COP(=O)([O-])OP(=O)([O-])OC[C@H]3O[C@@H](N4C=NC5=C4N=CN=C5N)[C@H](O)[C@@H]3O)[C@@H](O)[C@H]2O)=C1
- H2O (WATER; mnx:WATER), H2O, charge 0, SMILES [H]O[H]
EC numbers: 1.14.13.129 (Transferred entry: 1.14.15.24)

The same reaction in each source database:
- ModelSEED rxn15706 (alpha-cryptoxanthin,NADH:oxygen 3-oxidoreductase; R07851): NADH + O2 + H+ + alpha-Cryptoxanthin = H2O + NAD + Lutein
